iDPM21RW: Model of Dolosigranulum pigrum 83VPs KB5 (BioModels MODEL2012220003): Xylene degradation - general
Organism: Dolosigranulum pigrum
1 reaction and 2 genes.

reaction | equation | compartment | EC | gene rule | PMID
Acetaldehyde dehydrogenase (acetylating) | Acetaldehyde + CoA + NAD+ <=> Acetyl-CoA + H+ + NADH | cytosol | 1.2.1.10 | WP_112788999.1 or WP_143333867.1 | -